hyodeoxycholate + UDP-alpha-D-glucuronate = hyodeoxycholoyl-24-O-(beta-D-glucuronate) + UDP
Rhea reaction RHEA:52956

Left side:
- hyodeoxycholate: CHEBI:58875; formula C24H39O4, charge -1; SMILES C[C@H](CCC(=O)[O-])[C@H]1CC[C@H]2[C@@H]3C[C@H](O)[C@@H]4C[C@H](O)CC[C@]4(C)[C@H]3CC[C@]12C
- UDP-alpha-D-glucuronate [UDP-α-D-glucuronate(3−)]: CHEBI:58052; formula C15H19N2O18P2, charge -3; SMILES O=C([O-])[C@H]1O[C@H](OP(=O)([O-])OP(=O)([O-])OC[C@H]2O[C@@H](n3ccc(=O)[nH]c3=O)[C@H](O)[C@@H]2O)[C@H](O)[C@@H](O)[C@@H]1O
Right side:
- hyodeoxycholoyl-24-O-(beta-D-glucuronate) [hyodeoxycholic acid 24-O-(β-D-glucuronide)(1−)]: CHEBI:136903; formula C30H47O10, charge -1; SMILES C[C@H](CCC(=O)O[C@@H]1O[C@H](C(=O)[O-])[C@@H](O)[C@H](O)[C@H]1O)[C@H]1CC[C@H]2[C@@H]3C[C@H](O)[C@@H]4C[C@H](O)CC[C@]4(C)[C@H]3CC[C@]12C
- UDP [UDP(3−)]: CHEBI:58223; formula C9H11N2O12P2, charge -3; SMILES O=c1ccn([C@@H]2O[C@H](COP(=O)([O-])OP(=O)([O-])[O-])[C@@H](O)[C@H]2O)c(=O)[nH]1
Reaction SMILES (left to right): [H][C@@]12C[C@H](O)[C@]3([H])C[C@H](O)CC[C@]3(C)[C@@]1([H])CC[C@@]1(C)[C@@]2([H])CC[C@]1([H])[C@H](C)CCC(=O)[O-].O=C1C=CN([C@@H]2O[C@H](COP(=O)([O-])OP(=O)([O-])O[C@H]3O[C@H](C(=O)[O-])[C@@H](O)[C@H](O)[C@H]3O)[C@@H](O)[C@H]2O)C(=O)N1>>[H][C@@]12C[C@H](O)[C@]3([H])C[C@H](O)CC[C@]3(C)[C@@]1([H])CC[C@@]1(C)[C@@]2([H])CC[C@]1([H])[C@H](C)CCC(=O)O[C@@H]1O[C@H](C(=O)[O-])[C@@H](O)[C@H](O)[C@H]1O.O=C1C=CN([C@@H]2O[C@H](COP(=O)([O-])OP(=O)([O-])[O-])[C@@H](O)[C@H]2O)C(=O)N1
Status: approved, chemically balanced.
Gene Ontology function: GO:0015020 glucuronosyltransferase activity
Specific form of: alcohol glucuronate acceptor + UDP-alpha-D-glucuronate = a beta-D-glucuronoside + UDP + H(+) (RHEA:63692)

Enzymes curated in Swiss-Prot (3 proteins, 2 organisms):
- Homo sapiens (Human): UGT2A1, UDP-glucuronosyltransferase 2A1 (P0DTE4; physiological direction left-to-right; experimental; PMID:23756265); UGT1A3, UDP-glucuronosyltransferase 1A3 (P35503; physiological direction left-to-right; experimental; PMID:23756265)
- Rattus norvegicus (Rat): Ugt1a3, UDP-glucuronosyltransferase 1A3 (Q64637; physiological direction left-to-right; by similarity)

Literature: PMID:23756265
